MNXR187252: reaction in the MetaNetX namespace

Reaction: citrate (MNXM1107752) + ATP (MNXM3) + N3-dec-2-enoyl-N3-hydroxy-1,3-diaminopropane (MNXM818906) = diphosphate (MNXM11) + H(+) (MNXM1) + AMP (MNXM728294) + N1-citryl-N3-dec-2-enoyl-N3-hydroxy-1,3-diaminopropane (MNXM818907)
Mass and charge balanced.
Compounds:
- citrate (MNXM1107752; chebi:16947), C6H5O7, charge -3, SMILES O=C([O-])CC(O)(CC(=O)[O-])C(=O)[O-]
- ATP (MNXM3; chebi:30616), C10H12N5O13P3, charge -4, SMILES NC1=NC=NC2=C1N=CN2[C@@H]1O[C@H](COP(=O)([O-])OP(=O)([O-])OP(=O)([O-])[O-])[C@@H](O)[C@H]1O
- N3-dec-2-enoyl-N3-hydroxy-1,3-diaminopropane (MNXM818906; metacycM:CPD-21017), C13H27N2O2, charge 1, SMILES CCCCCCC/C=C/C(=O)N(O)CCC[NH3+]
- diphosphate (MNXM11; chebi:33019), HO7P2, charge -3, SMILES [H]OP(=O)([O-])OP(=O)([O-])[O-]
- H(+) (MNXM1; mnx:PROTON), H, charge 1, SMILES [H+]
- AMP (MNXM728294; chebi:456215), C10H12N5O7P, charge -2, SMILES NC1=NC=NC2=C1N=CN2[C@@H]1O[C@H](COP(=O)([O-])[O-])[C@@H](O)[C@H]1O
- N1-citryl-N3-dec-2-enoyl-N3-hydroxy-1,3-diaminopropane (MNXM818907; metacycM:CPD-21019), C19H30N2O8, charge -2, SMILES CCCCCCC/C=C/C(=O)N(O)CCCNC(=O)CC(O)(CC(=O)[O-])C(=O)[O-]
EC numbers: 6.3.2

The same reaction in each source database:
- MetaCyc RXN-19510: N3-dec-2-enoyl-N3-hydroxy-1,3-diaminopropane + citrate + ATP => N1-citryl-N3-dec-2-enoyl-N3-hydroxy-1,3-diaminopropane + AMP + diphosphate + H+
- ModelSEED rxn47068: ATP + Citrate + N3-dec-2-enoyl-N3-hydroxy-1,3-diaminopropane = PPi + AMP + 2 H+ + N1-citryl-N3-dec-2-enoyl-N3-hydroxy-1,3-diaminopropane
